Relations of Homo sapiens H2BC21 in NCI Pathway Interaction Database, through Pathway Commons
These relations were computed from reaction records, so a cited paper may support only one of the underlying steps.

H2BC21 has its state changed by HDAC10 [PMID 8843877, 9139820, 9150135, 9150137, 9651585, 9790534 and 51 more]; HDAC9.